N(4)-{beta-D-GlcNAc-(1->2)-[beta-D-GlcNAc-(1->4)]-alpha-D-Man-(1->3)-[beta-D-GlcNAc-(1->2)-[beta-D-GlcNAc-(1->6)]-alpha-D-Man-(1->6)]-beta-D-Man-(1->4)-beta-D-GlcNAcl-(1->4)-beta-D-GlcNAc}-L-asparaginyl-[protein] (cpd42680) in ModelSEED biochemistry

Formed in:
- UDP-N-acetylglucosamine + N(4)-{beta-D-GlcNAc-(1->2)-[beta-D-GlcNAc-(1->4)]-alpha-D-Man-(1->3)-[beta-D-GlcNAc-(1->2)-alpha-D-Man-(1->6)]-beta-D-Man-(1->4)-beta-D-GlcNAcl-(1->4)-beta-D-GlcNAc}-L-asparaginyl-[protein] <=> UDP + H+ + N(4)-{beta-D-GlcNAc-(1->2)-[beta-D-GlcNAc-(1->4)]-alpha-D-Man-(1->3)-[beta-D-GlcNAc-(1->2)-[beta-D-GlcNAc-(1->6)]-alpha-D-Man-(1->6)]-beta-D-Man-(1->4)-beta-D-GlcNAcl-(1->4)-beta-D-GlcNAc}-L-asparaginyl-[protein] (rxn49108)
Consumed in:
- UDP-N-acetylglucosamine + N(4)-{beta-D-GlcNAc-(1->2)-[beta-D-GlcNAc-(1->4)]-alpha-D-Man-(1->3)-[beta-D-GlcNAc-(1->2)-[beta-D-GlcNAc-(1->6)]-alpha-D-Man-(1->6)]-beta-D-Man-(1->4)-beta-D-GlcNAcl-(1->4)-beta-D-GlcNAc}-L-asparaginyl-[protein] <=> UDP + H+ + N(4)-{beta-D-GlcNAc-(1->2)-[beta-D-GlcNAc-(1->4)]-alpha-D-Man-(1->3)-[beta-D-GlcNAc-(1->2)-[beta-D-GlcNAc-(1->4)]-[beta-D-GlcNAc-(1->6)]-alpha-D-Man-(1->6)]-beta-D-Man-(1->4)-beta-D-GlcNAc-(1->4)-beta-D-GlcNAc}-L-asparaginyl-[protein] (rxn49318)
- 4 UDP-D-galactopyranose + N(4)-{beta-D-GlcNAc-(1->2)-[beta-D-GlcNAc-(1->4)]-alpha-D-Man-(1->3)-[beta-D-GlcNAc-(1->2)-[beta-D-GlcNAc-(1->6)]-alpha-D-Man-(1->6)]-beta-D-Man-(1->4)-beta-D-GlcNAcl-(1->4)-beta-D-GlcNAc}-L-asparaginyl-[protein] <=> 4 UDP + 4 H+ + N(4)-{beta-D-Gal-(1->4)-beta-D-GlcNAc-(1->2)-[beta-D-Gal-(1->4)-beta-D-GlcNAc-(1->4)]-alpha-D-Man-(1->3)-[beta-D-Gal-(1->4)-beta-D-GlcNAc-(1->2)-[beta-D-Gal-(1->4)-beta-D-GlcNAc-(1->6)]-alpha-D-Man-(1->6)]-beta-D-Man-(1->4)-beta-D-GlcNAc-(1->4)-beta-D-GlcNAc}-L-asparaginyl-[protein] (rxn54061)